DNA-binding transcriptional dual regulator LeuO (HTH-type transcriptional regulator LeuO, leuO, UniProt P10151)

Organism: Escherichia coli K-12

Function:
A global transcription factor. Activates transcription of the 9 following operons; yjjQ-bglJ, yjjP, acrEF, ybdO, yjcRQP, casABCDE12, rhsD-ybbC, fepE and gltF, in most cases it probably interferes with silencing by H-NS and activates transcription. Represses transcription of the 3 following operons; uxaCA, sdaCB and btsT. H-NS repression of the bgl operon, leading to the ability to metabolize some beta-glucosides. It also directly activates the bgl operon. Activation is H-NS and BglJ-RcsB independent.

Regulation:
DNA-binding transcriptional dual regulator LeuO activates (+) Promoter